Possible Homo sapiens genes, matched automatically to the figure's text: EGFR, PTEN, MTOR
Possible Mus musculus genes, matched automatically to the figure's text: Egfr, ras, Pten, Mtor

Caption: Mechanisms of resistance to anti-EGFR moAbs in mCRC. a Activating mutations of EGFR effectors, such as KRAS (by either point mutations or gene amplification), BRAF and PI3KCA, or PTEN loss of function, cause persistent activation of downstream signaling despite EGFR inhibition. b Aberrant activation (by either receptor gene amplification or high ligand levels) of alternative receptors, such as HER2 or MET (not shown), can bypass EGFR inhibition and mediate downstream pathway activation. c Additional genetic alterations within the target oncogene may abrogate drug binding. The EGFR S492R mutation inhibits cetuximab but not panitumumab binding, mediating acquired resistance to the former but not the latter in mCRC patients. d Other mechanisms of resistance may be “pathway independent,” such as altered angiogenesis (through increased secretion of VEGF or activation of VEGFR-1/2), dysregulation of EGFR recycling (with consequent increase of EGFR degradation), or tumor-stroma interactions (i.e., through increased release of antiapoptotic growth factors and cytokines, such as HGF)
Paper: Primary and acquired resistance to EGFR-targeted therapies in colorectal cancer: impact on future treatment strategies. Simonetta M. Leto, et al. J Mol Med (Berl). 2014;92(7):709-722. PMC4055851, F2
Pathway figure: Resistance to anti-EGFR moAbs in mCRC
